Automatic matches of the figure's words to Homo sapiens gene names (unchecked): ACAA1, EHHADH, LPL, CD36, OLR1, MMP1, AQP7

Caption: Part of the PPAR signal pathway.
Paper: Proteomics Analysis Reveals an Important Role for the PPAR Signaling Pathway in DBDCT-Induced Hepatotoxicity Mechanisms. Yunlan Li, et al. Molecules. 2017 Jul;22(7):1113. PMC6152083, Figure 10
Pathway figure: Part of the PPAR signal pathway
